Curated chemical-gene interactions, Comparative Toxicogenomics Database
Organism: Cyprinus carpio

Interactions in context:
- [the compound co-treated with 2-Methyl-4-chlorophenoxyacetic Acid] affects the expression of BAX mRNA (PMID 34216793)
- [the compound co-treated with 2-Methyl-4-chlorophenoxyacetic Acid] affects the expression of BCL2 mRNA (PMID 34216793)
- [the compound co-treated with 2-Methyl-4-chlorophenoxyacetic Acid] affects the expression of BMP4 mRNA (PMID 34216793)
- [the compound co-treated with 2-Methyl-4-chlorophenoxyacetic Acid] affects the expression of CASP9 mRNA (PMID 34216793)
- [the compound co-treated with 2-Methyl-4-chlorophenoxyacetic Acid] affects the expression of MEF2C mRNA (PMID 34216793)
- [the compound co-treated with 2-Methyl-4-chlorophenoxyacetic Acid] affects the expression of MYOD mRNA (PMID 34216793)
- [the compound co-treated with 2-Methyl-4-chlorophenoxyacetic Acid] affects the expression of TBX2 mRNA (PMID 34216793)

Effects on cell and tissue processes:
- the compound promotes the reaction [2-Methyl-4-chlorophenoxyacetic Acid affects embryonic body morphogenesis], in Embryo, Nonmammalian (PMID 34216793)
- the compound promotes the reaction [2-Methyl-4-chlorophenoxyacetic Acid affects hatching], in Embryo, Nonmammalian (PMID 34216793)

Compound: cyhalofop-butyl (MeSH C501583)
